NOX4-related Pathological Mechanisms in Parkinson’s Disease
Overcoming Oxidative Stress in Parkinson’s Disease: NADPH Oxidase 4 (NOX4) as a Potential Therapeutic Target. Xinyi Xu, et al. Antioxidants (Basel). 2026 May;15(5). PMC13203576, F3

NOX4-related Pathological Mechanisms in Parkinson’s Disease. This figure shows that the upregulation of NOX4, particularly at the ER and mitochondrial membranes, contributes to intracellular H2O2 generation and may amplify a deleterious network of signaling pathways. Created with BioGDP.com and accessed on 27 April 2026 [53]. Proteostasis Disruption: Elevated oxidative stress impairs autophagy-lysosomal pathway (ALP), promoting the accumulation of misfolded α-Syn monomers into toxic aggregates and eventual Lewy body formation. Mitochondrial Dysfunction: NOX4-derived H2O2 may exacerbate mitochondrial oxidative injury, contributing to loss of mitochondrial membrane potential, reduced ATP production, and enhanced mtROS. Neuroinflammation: ROS accumulation triggers the assembly of the NLRP3 inflammasome in microglia, catalyzing the cleavage of pro-IL-1β into mature IL-1β, thereby exacerbating the neuroinflammatory environment. Ferroptosis: In the presence of Fe2+, H2O2 undergoes the Fenton reaction to generate highly reactive •OH, driving lipid peroxidation. The sustained activation of NOX4 is often associated with the inhibition of Nrf2 signaling, thereby promoting ferroptosis

Automatic matches of the figure's words to Homo sapiens gene names (unchecked): ATP8A2, MMP1, MMP2, MMP3, MMP7, MMP8, MMP9, MMP10, MMP11, MMP12, MMP13, MMP14, MMP15, MMP16, MMP17, MMP19, MMP20, MMP21, MMP23B, MMP24, MMP25, MMP26, MMP27, MMP28, PMAIP1, NOX4, NLRP3, GABPA, NFE2L2, IL1A, IL1B
